ALDH18A1 (Homo sapiens): relations recorded in Comparative Toxicogenomics Database
This database curates links between chemicals and genes. Its gene-to-gene pairs are inferred by rule, often only because both genes are linked to the same chemical, so the cited papers may not show a direct effect.

ALDH18A1 has its expression controlled by FGF2 [PMID 37664457]; PON1 [PMID 21673326].
ALDH18A1 has its state changed by OGA.
ALDH18A1 is affected by 2-amino-14,16-dimethyloctadecan-3-ol [PMID 32044396]; Copper [PMID 20971185]; Cuprizon [PMID 34122009]; Delta(9)-tetrahydrocannabinol [PMID 29691375]; FR900359 [PMID 37730182]; N(alpha)-methyl-L-tryptophan [PMID 31054353]; N-nitrosodimethylamine [PMID 17547211]; acrylamide [PMID 32763439]; adefovir pivoxil [PMID 25596134]; all-trans-retinoic acid [PMID 33167477]; aristolochic acid A [PMID 33212167]; azathioprine [PMID 22623647]; benzo[a]pyrene [PMID 27901495]; bisphenol A [PMID 21786754, 30903817, 34186270, 37567409]; bisphenol F [PMID 34186270]; bortezomib [PMID 20977926]; cadmium dichloride [PMID 25596134]; caffeine [PMID 11793227, 35688186]; chloroacetaldehyde [PMID 25596134]; cidofovir anhydrous [PMID 25596134]; cisplatin [PMID 24280081, 25596134]; cobalt dichloride [PMID 19320972]; copper(II) sulfate [PMID 19549813]; cyclosporin A [PMID 20106945, 21632981, 25562108, 25596134]; dioxygen [PMID 25596134].
ALDH18A1 is affected by enzyme inhibitor [PMID 23301498]; ethyl methanesulfonate [PMID 23649840]; haloperidol [PMID 34122009]; hydralazine [PMID 17183730]; ivermectin [PMID 32959892]; menadione [PMID 20044591]; methyl methanesulfonate [PMID 23649840]; paracetamol [PMID 11793227, 25704631]; ribonucleotide; sodium arsenite [PMID 34032870]; sunitinib [PMID 31533062]; thioacetamide [PMID 11793227]; tris(2-butoxyethyl) phosphate [PMID 29024780]; urethane [PMID 28818685]; valproic acid [PMID 17183730]; zoledronic acid [PMID 25596134].